Organism: Homo sapiens
Category: Drug Action

Compounds and other labels in the diagram
Triazolam

Pathway: Triazolam Drug Metabolism Action Pathway (PW144999)